Enzyme: GRK7
Organism: Homo sapiens
Modification: phosphorylation
Protein name: Opsin kinase GRK7

Substrates and sites (the sources may list a subunit or partner of the modifying enzyme):
- ADRB2: Ser355 [PhosphoSite, phosphoELM]; Ser356 [PhosphoSite, phosphoELM]
- CCR5: Ser336 [HPRD, PhosphoSite, phosphoELM]; Ser337 [HPRD, PhosphoSite, phosphoELM]; Ser342 [HPRD, PhosphoSite, phosphoELM]; Ser349 [HPRD, PhosphoSite, phosphoELM]
- CHRM2: Ser232 [PhosphoSite, phosphoELM]; Ser234 [PhosphoSite, phosphoELM]; Ser250 [PhosphoSite, phosphoELM]; Ser251 [PhosphoSite, phosphoELM]; Thr271 [PhosphoSite, phosphoELM]; Ser282 [PhosphoSite, phosphoELM]; Ser283 [PhosphoSite, phosphoELM]; Ser286 [PhosphoSite, phosphoELM]; Thr287 [PhosphoSite, phosphoELM]; Ser288 [PhosphoSite, phosphoELM]; Ser290 [PhosphoSite, phosphoELM]; Ser294 [PhosphoSite, phosphoELM]; Thr302 [PhosphoSite, phosphoELM]; Thr307 [PhosphoSite, phosphoELM]; Ser309 [PhosphoSite, phosphoELM]; Thr310 [PhosphoSite, phosphoELM]; Ser311 [PhosphoSite, phosphoELM]
- GRK7: Ser490 [SIGNOR; PMID 15946941]
- MC4R: Thr312 [HPRD, PhosphoSite, phosphoELM]; Ser329 [HPRD, PhosphoSite, phosphoELM]; Ser330 [HPRD, PhosphoSite, phosphoELM]
- OCLN: Ser471 [PhosphoSite]